Model for plastid reduction
Evolution of heterotrophy in chrysophytes as reflected by comparative transcriptomics. Nadine Graupner, et al. FEMS Microbiol Ecol. 2018 Apr;94(4):fiy039. PMC6019013, F3

(A–C) Model for plastid reduction. (A) Photosynthetic plastid with its (5) plastome and an intact photosynthesis machinery including the structural requirements for it: (1) light reaction, (2) oxidative & reductive pentose phosphate cycle, (3) thylakoids with (4) ferredoxin as well as additional plastid located pathways are expressed: (6) sulfateassimilation, (7) nitrogenassimilation via the GS/GOGAT way and subsequent protoporphyrin and chlorophyll-a synthesis, the synthesis of β-carotene via the isoprenoidsynthesis in the MEP pathway, the xanthophyll-cycle and the synthesis of aromatic amino acids via the shikimate pathway. The nitrogenassimilation has a cytosolic alternative, the glutamate dehydrogenase way and the isoprenoidsynthesis via the MEP pathway has as cytosolic alternative the mevalonate pathway. (B) Plastid in an early stage of reduction with its (5) plastome. Photosynthesis is reduced so that only the (2) oxidative and not the reductive pentose phosphate cycle is expressed, (3) thylakoids are present with a (4) ferredoxin/FNR redox system. Among the additional pathways that are expressed in the plastid are the (6) sulfateassimilation and the shikimate pathway for the synthesis of aromatic amino acids, whereby tryptophan is no longer synthesized. The β-carotene synthesis is now expressed via the cytosolic mevalonate pathway, the synthesis of chlorophyll-a and the plastid located nitrogenassimilation are no longer express like the xanthophyll-cycle. However, the protoporphyrin synthesis via the cytosolic nitrogen assimilation is expressed in the plastid. (C) Plastid in an advanced stage of reduction with its (5) plastome. The (3) thylakoids are lost and all additional biosynthesis except the biosynthesis of protoporphyrin are no longer expressed.
